ZFHX4
Organism: Homo sapiens
Identifier: Q86UP3
Protein name: Zinc finger homeobox protein 4

Regulation collected from pathway and interaction resources:
1. AR (Androgen receptor) induces transcription of ZFHX4 [ARACNe-GTEx, DoRothEA-A, DoRothEA-reviews, HTRIdb, DoRothEA confidence A; PMID 17721441, 20610535]

Intercellular roles and location: intracellular